MNXR179724: ribophorin I family protein

Reaction: glycan G00008 + Protein asparagine = C80 dolichol diphosphate + G00009
Not balanced or not checked.
Compounds:
- glycan G00008 (MNXM1364684; chebi:53019), C113H192N2O77P2, charge 0, SMILES CC(=O)N[C@H]1[C@H](O[C@H]2[C@H](O)[C@@H](NC(C)=O)[C@@H](OP(=O)(O)OP(=O)(O)OCCC(C)CC/C=C(/C)CC/C=C(\C)CC/C=C(\C)CCC=C(C)C)O[C@@H]2CO)O[C@H](CO)[C@@H](O[C@@H]2O[C@H](CO[C@H]3O[C@H](CO[C@H]4O[C@H](CO)[C@@H](O)[C@H](O)[C@@H]4O[C@H]4O[C@H](CO)[C@@H](O)[C@H](O)[C@@H]4O)[C@@H](O)[C@H](O[C@H]4O[C@H](CO)[C@@H](O)[C@H](O)[C@@H]4O[C@H]4O[C@H](CO)[C@@H](O)[C@H](O)[C@@H]4O)[C@@H]3O)[C@@H](O)[C@H](O[C@H]3O[C@H](CO)[C@@H](O)[C@H](O)[C@@H]3O[C@H]3O[C@H](CO)[C@@H](O)[C@H](O)[C@@H]3O[C@H]3O[C@H](CO)[C@@H](O)[C@H](O[C@H]4O[C@H](CO)[C@@H](O)[C@H](O[C@H]5O[C@H](CO)[C@@H](O)[C@H](O)[C@H]5O[C@H]5O[C@H](CO)[C@@H](O)[C@H](O)[C@H]5O)[C@H]4O)[C@@H]3O)[C@@H]2O)[C@@H]1O
- Protein asparagine (MNXM145923; keggC:C03021), C5H7N3O3*2, charge 0, SMILES [*]NC(=O)[C@H](CC(N)=O)NC([*])=O
- C80 dolichol diphosphate (MNXM726933; metacycM:CPD-17851), C80H131O7P2, charge -3, SMILES CC(C)=CCC/C(C)=C/CC/C(C)=C/CC/C(C)=C\CC/C(C)=C\CC/C(C)=C\CC/C(C)=C\CC/C(C)=C\CC/C(C)=C\CC/C(C)=C\CC/C(C)=C\CC/C(C)=C\CC/C(C)=C\CC/C(C)=C\CC/C(C)=C\CCC(C)CCOP(=O)([O-])OP(=O)([O-])[O-]
- G00009 (MNXM9288; keggG:G00009)
EC numbers: 2.4.1.119 (Transferred entry: 2.4.99.18)

The same reaction in each source database:
- ModelSEED rxn31288 (ribophorin I family protein; R_R05976_c): Protein asparagine + G00008 = Dolichyl diphosphate + G00009
